Telomere structure and DSB processing
ATM-like kinases and regulation of telomerase: lessons from yeast and mammals. Michelle Sabourin, et al. Trends Cell Biol. ;18(7):337-346. PMC2556866, F1

Telomere structure and DSB processing. (a) A simplified version of the events that occur after the formation of a DNA double-strand break (DSB). The ends are bound by the MRX/N complex, which recruits the Ser–Thr protein kinase Tel1 (also known as ATM). Subsequent processing and protein binding will convert the break into either long stretches of single-stranded DNA that are a substrate for binding of RPA and recruitment of Mec1 (also known as ATR) before homologous recombination (HR) (left) or shuttle it down the Ku-dependent non-homologous end joining (NHEJ) pathway (right). (b) Mammalian telomeres have long G-tails (~75–300 bases) at both chromosome ends throughout the cell cycle – whether or not the cells express telomerase. By contrast, S. cerevisiae telomeres have short (~15 base) G-tails throughout most of the cell cycle, except in late S–G2 phase, when G-tails are much longer [,]. Long G-tails in S. cerevisiae are also telomerase-independent []. In mammals and other organisms (but probably not in S. cerevisiae), the G-tail can invade the duplex region of the telomere, displacing an internal segment of single-stranded G-telomeric DNA and forming a terminal circle. In T-loops, the G-tail is base-paired to the C-strand within an otherwise duplex region of telomeric DNA, displacing the G-strand in the original duplex and generating an internal stretch of ~100 bases of single-stranded G-strand telomeric DNA called a D-loop. T-loops are thought to protect the end against degradation and other hazards.

Possible Homo sapiens genes, matched automatically to the figure's text: ATR, RAD51, RAD52
